M2 polarization of tumor‐associated macrophages is dependent on integrin B3 via peroxisome proliferator‐activated receptor‐G up‐regulation in breast cancer
M2 polarization of tumor‐associated macrophages is dependent on integrin β3 via peroxisome proliferator‐activated receptor‐γ up‐regulation in breast cancer. Yuxin Shu, et al. Immunology. 2020 Aug;160(4):345-356. PMC7370165, F7

The pathway of M2 polarization of tumor‐associated macrophages is dependent on integrin β3 via peroxisome proliferator‐activated receptor‐γ.

Candidate Homo sapiens genes, from OCR of the figure and alias matching: CD36, FASN, TAM
